A biosynthetic gene cluster
Organism: Streptomyces antibioticus (NCBI taxon 1890)
Biosynthetic class: PKS
Locus: KY129858.1
Annotation: completeness unknown, quality questionable.

Genes, in cluster order
- ovmOI (ARK36153.1; 495 aa, + strand): oxygenase. predicted role: biosynthetic, additional
- ovmC (ARK36154.1; 110 aa, + strand): cyclase. predicted role: biosynthetic, additional
- ovmP (ARK36155.1; 423 aa, + strand): keto-acyl synthase alpha. predicted role: biosynthetic; domain order PKS_KS(Iterative-KS)
- ovmK (ARK36156.1; 407 aa, + strand): beta-ketoacyl synthase. predicted role: biosynthetic; domain order PKS_KS(Iterative-KS)
- ovmS (ARK36157.1; 90 aa, + strand): actinorhodin polyketide synthase. predicted role: biosynthetic, additional; domain order ACP
- ovmT (ARK36158.1; 260 aa, + strand): ketoacyl reductase. predicted role: biosynthetic, additional; domain order PKS_KR
- ovmA (ARK36159.1; 315 aa, + strand): cyclase. predicted role: biosynthetic, additional; domain order Polyketide_cyc2 - Polyketide_cyc2
- ovmOII (ARK36160.1; 490 aa, + strand): oxidoreductase. predicted role: biosynthetic, additional
- ovmOIII (ARK36161.1; 506 aa, + strand): hypothetical protein. predicted role: biosynthetic, additional
- ovmF (ARK36162.1; 292 aa, + strand): hypothetical protein. predicted role: biosynthetic, additional; domain order ACPS

References: PMID 28562006

This cluster makes oviedomycin (MIBiG BGC0001723).

Compounds
- oviedomycin: C19H10O7, 350.0427 Da; SMILES CC1=C(O)C(=O)C2=C(C=C(O)C3=C2C(=O)C2=CC=CC(O)=C2C3=O)C1=O; bioactivity: cytotoxic